4 reactions in ModelSEED biochemistry, ordered through shared intermediates.

1. unnamed reaction (rxn42838): L-Tryptophan + D-Ribulose5-phosphate => H2O + Phosphate + Formaldehyde + H+ + Acetol + (2S)-3-(1H-indol-3-yl)-2-isocyanopropanoate. EC 4.1.99.25
2. unnamed reaction (rxn42175): O2 + 2-Oxoglutarate + H+ + (2S)-3-(1H-indol-3-yl)-2-isocyanopropanoate => H2O + 2 CO2 + Succinate + 3-[(Z)-2-isocyanoethenyl]-1H-indole. EC 1.14.20.11
3. unnamed reaction (rxn43506): Geranyldiphosphate + 3-[(Z)-2-isocyanoethenyl]-1H-indole => PPi + 3-geranyl-3-[(Z)-2-isocyanoethenyl]-1H-indole. EC 2.5.1.146
4. unnamed reaction (rxn47881): 3-geranyl-3-[(Z)-2-isocyanoethenyl]-1H-indole <=> hapalindole H. EC 5.5.1.31

The MetaCyc pathway above is hapalindole H biosynthesis.
Classes: Secondary Metabolite Biosynthesis